Pathway: Purine metabolism
Organism: Acinetobacter baumannii (strain SDF)

Class: Purine metabolism

Member: Nucleoside diphosphate kinase, gene ndk (ABSDF3006), UniProt B0VKS3, EC 2.7.4.6
  dZDP + ATP = dZTP + ADP [RHEA:67644]
  a 2'-deoxyribonucleoside 5'-diphosphate + ATP = a 2'-deoxyribonucleoside 5'-triphosphate + ADP [RHEA:44640]
  a ribonucleoside 5'-diphosphate + ATP = a ribonucleoside 5'-triphosphate + ADP [RHEA:18113]
  Cofactors: Mg(2+)
  Location: Cytoplasm
  Evidence for the pathway: by similarity
